Sco-GEM: Streptomycin biosynthesis
Organism: Streptomyces coelicolor A3(2)
1 reaction and 2 genes.
The model file names no subsystems; reactions are grouped by the subsystem or pathway that their identifiers have in BiGG, VMH, KEGG or MetaCyc, so a group may be only a fragment of its pathway.

reaction | equation | compartment | EC | gene rule | PMID
streptomycin 6-kinase | ATP + streptomycin -> ADP + H+ + streptomycin6-phosphate | cytoplasm | 2.7.1.72 | G_SCO5700 [SCO5700] or G_SCO4264 [SCO4264] | -